Type: protein
Organism: Homo sapiens

Curated causal relations that act on it:
ABL2 (Tyrosine-protein kinase ABL2) up-regulates [this protein] by phosphorylation at Tyr118 (AGPLIVPyNLPLPGG), Tyr79 (GAPAPGVyPGPPSGP).
  Evidence (PMID 20150913; Homo sapiens): The sh (src homology)3 domains of c-abl/arg bind to a p(80)gppsgp motif of gal3, and tyr79 and tyr118 are the major tyrosine phosphorylation sites. A consequence of this interaction and phosphorylation is the significant impairment of chaperone-mediated autophagy of gal3.

CSNK1A1 (Casein kinase I isoform alpha) up-regulates [this protein] by phosphorylation at Ser6 (sLHDALSG).
  Evidence (PMID 15121858; Homo sapiens, breast cancer cell): These results indicate that phosphorylation of gal-3 promotes its nuclear export after apoptotic stimuli through enhanced nuclear export.

GSK3B (Glycogen synthase kinase-3 beta) increases the expression of [this protein] by transcriptional regulation (indirect).
  Evidence (PMID 21821001; Homo sapiens): Our study also showed that a number of K562 cells survived despite the apoptotic stimuli. Within these surviving cells, [this protein] was upregulated through newly synthesized protein. Notably, inducible [this protein], which stabilized the pro-survival Bcl-2 family proteins Mcl-1, Bcl-xL, and Bcl-2, was essential for anti-apoptosis. Unpredictably, GSK-3β was critical for inducible [this protein] expression as well as for cell survival. As summarized in Fig. 4C, we not only found inducible [this protein] has an anti-apoptotic effect, but we also identified a GSK-3β-regulated mechanism for apoptotic resistance in K562 cells.

ABL1 (Tyrosine-protein kinase ABL1) acts, with unknown effect, on [this protein] by phosphorylation at Tyr79 (GAPAPGVyPGPPSGP), Tyr107 (AYPATGPyGAPAGPL), Tyr118 (AGPLIVPyNLPLPGG).
  Evidence (PMID 20600357; Homo sapiens): In this report we have identified novel tyrosine phosphorylation sites in [this protein] as well as the kinase responsible for its phosphorylation. Our results demonstrate that tyrosines at positions 79, 107 and 118 can be phosphorylated in vitro and in vivo by c-abl kinase. our results demonstrate that cells expressing [this protein] y107f variant showed reduced migration in wound healing assay ( fig. 5). This result confirms the role of [this protein] tyrosine phosphorylation in cell motility.

CSNK1A1 (Casein kinase I isoform alpha) acts, with unknown effect, on [this protein] by phosphorylation at Ser12 (FSLHDALsGSGNPNP).
  Evidence (PMID 8253806; in vitro): L-29, a soluble lactose-binding lectin, is phosphorylated on serine 6 and serine 12 in vivo and by casein kinase I.

Regulated entity: LGALS3
Identifier: P17931
Protein name: Galectin-3